A compound

[Properties]
- Formula: C5H8O2
- Exact mass: 100.0524
- Mol weight: 100.12

[Classification]
- Lipids > FA  Fatty acyls > FA01 Fatty Acids and Conjugates > FA0102 Branched fatty acids

This compound is Tiglic acid.
KEGG compound C08279
Also called: (E)-2,3-Dimethylacrylic acid

[Cross-references]
- CAS: 80-59-1
- PubChem: 10477
- ChEBI: 9592
- LIPIDMAPS: LMFA01020030
- KNApSAcK: C00001207 C00029460
- J-GLOBAL: J4.252H
